FA/BRCA DNA damage response pathway
Pathophysiology and Management of Inherited Bone Marrow Failure Syndromes. Akiko Shimamura, et al. Blood Rev. ;24(3):101-122. PMC3733544, F7

FA/BRCA DNA damage response pathway. Following DNA damage, the proteins represented by A, B, C, E, F, G, L, and M form the core complex, which is required for ubiquitination of the I and D2 proteins, which are in turn required for the downstream complex of D2-ubi, I-ubi, and D1/BRCA2, N/PALB2, BRCA1, and J/BACH1/BRIP1 to form foci for DNA repair. Only BRCA1 is not yet known to be a Fanconi gene.

Automatic matches of the figure's words to Homo sapiens gene names (unchecked): BRIP1, BRCA1, BRCA2, PALB2, UBE2T, USP1
